Organism: Paracoccidioides brasiliensis (strain Pb18)

Member: Phosphatidylethanolamine N-methyltransferase, gene CHO2, UniProt C1G565, EC 2.1.1.17
  a 1,2-diacyl-sn-glycero-3-phosphoethanolamine + S-adenosyl-L-methionine = a 1,2-diacyl-sn-glycero-3-phospho-N-methylethanolamine + S-adenosyl-L-homocysteine + H(+) [RHEA:11164]
  Location: Endoplasmic reticulum membrane; Multi-pass membrane protein
  Function: Catalyzes the first step of the methylation pathway of phosphatidylcholine biosynthesis, the SAM-dependent methylation of phosphatidylethanolamine (PE) to phosphatidylmonomethylethanolamine (PMME).
  Evidence for the pathway: by sequence model

Pathway: phosphatidylcholine biosynthesis (phospholipid metabolism) in Paracoccidioides brasiliensis (strain Pb18).
